MIBiG BGC0002258: shimalactone A, shimalactone B

Organism: Aspergillus stellatus (NCBI taxon 1549217)
Biosynthetic class: PKS
Locus: LC462123.1, positions 1-25000. Evidence linking the locus to the compound: Heterologous expression
Annotation: completeness unknown, quality questionable.

Compounds
- shimalactone A: SMILES C/C=C(\C)/[C@H]([C@@]1([C@H]2C(=CC(=C[C@]2([C@H]1/C(=C/[C@@]3([C@@H]4[C@H](C(=O)[C@]3(C(=O)O4)C)C)C)/C)C)C)C)C)O; database ids npatlas:NPA014121, pubchem:11293939, chemspider:9468924
- shimalactone B: SMILES C/C=C(\C)[C@@H](O)[C@@]1(C)[C@@H]2C(C)=CC(C)=C[C@]2(C)[C@@H]1/C(C)=C/[C@]1(C)[C@H]2OC(=O)[C@]1(C)C(=O)[C@@H]2C; database ids npatlas:NPA033044

Genes, in cluster order
- shmG (BBI47413.1): integral membrane protein
- shmF (BBI47414.1): oxidoreductase. predicted role: biosynthetic, additional; domains DAO
- shmE (BBI47415.1): transcrition factor
- shmD (BBI47416.1): iron-sulfur protein
- shmC (BBI47417.1): transporter. predicted role: biosynthetic, additional
- shmA (BBI47418.1): polyketide synthase. predicted role: biosynthetic; domain order PKS_KS(Iterative-KS) - PKS_AT - PKS_DH - cMT - PKS_KR - PKS_PP
- shmB (BBI47419.1): FAD monooxygenase. predicted role: biosynthetic, additional; domains DAO

References: PMID 32129542, doi:10.1002/anie.202001024